Pathway figure: Regulation of autophagy by nutrients and hormones via the mammalian target of rapamycin (mTOR) signaling pathway
Paper: Divergent Metabolic Regulation of Autophagy and mTORC1—Early Events in Alzheimer’s Disease?. Mai A. Shafei, et al. Front Aging Neurosci. 2017;9:173. PMC5454035, Figure 1
Possible Homo sapiens genes, matched automatically to the figure's text: IRS1, PLD1, TSC2, TSC1, ATG13, ATG101, RHEB, UVRAG, ULK1, ULK2, ATR

Caption: Regulation of autophagy by nutrients and hormones via the mammalian target of rapamycin (mTOR) signaling pathway. (A) Autophagosome induction begins with the activation of the ULK1/2 protein kinase complex that includes the autophagy related proteins (Atgs, where Atg13 is indispensable) and the 200 kDa focal adhesion kinase family-interacting protein (FIP200). This is followed by a nucleation step that is dependent on the class III phosphatidylinositol 3-kinase or human vacuolar protein sorting 34 (hVps34), complexed with BCL-2 interacting moesin-like coiled-coil protein 1 (Beclin 1) and Vps15. Phosphorylation of phosphatidylinositol (PtdIns) by hVps34 signals the recruitment of other autophagy proteins required for elongation. Beclin 1 is involved in two recruitment complexes, the Atg14L and UV radiation resistance-associated gene (UVRAG) complex, which are required for phagophore formation and phagocytosis, respectively. Elongation and closure of the autophagosome requires several Atg proteins, hVps34 and microtubule-associated light chain 3 phosphatidylethanolamine (LC3), which is regulated by GTPase Rab5. The outer membrane of the autophagosome then fuses with a lysosome, exposing the inner single membrane to lysosomal hydrolases whereby the contents are degraded. (B) Hormones and growth factors such as insulin and insulin-like growth factor (IGF-1) trigger mTORC1 activity through a cascade of events resulting in recruitment and activation of Akt which induces phosphorylation and degradation of tuberous sclerosis complex protein 2 (TSC2). TSC2 degradation permits GTP-bound Rheb to directly interact and activate mTORC1. The Ras-ERK pathway also activates mTORC1 through inhibitions of TSC1 and TSC2. (C) Amino acids, in particular leucine, regulate the mTORC1 through the Rag complex (Ras-related GTPase), which recruits mTOR to the lysosomes with Rheb and hVps34. (D) Inhibition of the amp-activated protein kinase (AMPK) signaling pathway is triggered by high glucose levels, resulting in the decrease of AMP:ATP ratio that inhibits TSC1 and TSC2, activating mTORC1 and inhibiting autophagy.
